Increase, Defects in tanning of new cuticle
Key event 2053, AOP-Wiki

Level of organisation: Individual
Upstream events: Decrease, dopa decarboxylase
Downstream events: Increase,  impairment of cuticle sclerotization; Increase,  pigmentation

Part of:
- Doda decarboxylase leading to mortality (AOP 466, as key event)